Organism: Homo sapiens
Source: HGNC, mainclass

Members (151):
- AFDN, AHNAK, AHNAK2, APBA1, APBA2, APBA3, ARHGAP21, ARHGAP23, ARHGEF11, ARHGEF12, CARD11, CARD14, CASK, CNKSR1, CNKSR2, CNKSR3, CYTIP, DEPTOR, DLG1, DLG2, DLG3, DLG4, DLG5, DVL1, DVL2, DVL3, ERBIN, FRMPD1, FRMPD2, FRMPD2B, FRMPD3, FRMPD4, GIPC1, GIPC2, GIPC3, GOPC, GORASP1, GORASP2, GRID2IP, GRIP1, GRIP2, HTRA1, HTRA2, HTRA3, HTRA4, IL16, INTU, LDB3, LIMK1, LIMK2
- LIN7A, LIN7B, LIN7C, LMO7, LNX1, LNX2, LRRC7, MAGI1, MAGI2, MAGI3, MAGIX, MAST1, MAST2, MAST3, MAST4, MPDZ, MPP1, MPP2, MPP3, MPP4, MPP7, MYO18A, NHERF1, NHERF2, NHERF4, NOS1, PALS1, PALS2, PARD3, PARD3B, PARD6A, PARD6B, PARD6G, PATJ, PCLO, PDLIM1, PDLIM2, PDLIM3, PDLIM4, PDLIM5, PDLIM7, PDZD11, PDZD2, PDZD4, PDZD7, PDZD8, PDZD9, PDZK1, PDZRN3, PDZRN4
- PICK1, PPP1R9A, PPP1R9B, PREX1, PREX2, PRX, PSMD9, PTPN13, PTPN3, PTPN4, RADIL, RAPGEF2, RAPGEF6, RGS12, RGS3, RHPN1, RHPN2, RIMS1, RIMS2, SCRIB, SDCBP, SDCBP2, SHANK1, SHANK2, SHANK3, SHROOM2, SHROOM3, SHROOM4, SIPA1, SIPA1L1, SIPA1L2, SIPA1L3, SNTA1, SNTB1, SNTB2, SNTG1, SNTG2, SNX27, STXBP4, SYNJ2BP, SYNPO2, SYNPO2L, TAMALIN, TAX1BP3, TIAM1, TIAM2, TJP1, TJP2, TJP3, USH1C
- WHRN

Category: PDZ domain containing